Organism: Escherichia coli
Category: Protein Pathway / Kinase Signaling; Gene Regulatory; Stress-Activated Signaling; Cellular Response

Description
In E.coli K-12, two component systems (TCSs) are responsible for sensing and response to changes in environmental conditions. Sensor kinase response environmental signals by auto-phosphorylate on membrane, which transfer a phosphoryl group to a response regulator (RR) for activation. Signal transduction histidine-protein kinase (BaeS) is sensor kinase and transcriptional regulatory protein (BaeR) is the response regulator in the TCSs. BaeR overexpression may lead to greater resistance to novobiocin and deoxycholate.

Proteins
Signal transduction histidine-protein kinase BaeS (baeS, P30847); Transcriptional regulatory protein BaeR (baeR, P69228)

Metabolites
Adenosine diphosphate; Adenosine triphosphate; Phosphate

Steps
1. Transcriptional regulatory protein BaeR (baeR) => Transcriptional regulatory protein BaeR (baeR) (the change is not specified); in Cytoplasm
2. Signal transduction histidine-protein kinase BaeS (baeS) + Adenosine triphosphate => Adenosine diphosphate + BaeS-Phis250 (baeS)

References
PMID 12107134, PMID 8282725, PMID 9097040, PMID 9278503

Pathway: BaeSR Two-Component Signal Transduction System (SMP0002123, PW002111)